Pathway figure: Simplified overview of the central carbon metabolism, including the oxidation of methanol via Bm(Mdh-Act) or Bm(Mdh3-Act) and the assimilation of formaldehyde via the RuMP pathway of recombinant C
Paper: Metabolic Engineering of Corynebacterium glutamicum for Methanol Metabolism. Sabrina Witthoff, et al. Appl Environ Microbiol. 2015 Mar;81(6):2215-2225. PMC4345391, F5

Caption: Simplified overview of the central carbon metabolism, including the oxidation of methanol via Bm(Mdh-Act) or Bm(Mdh3-Act) and the assimilation of formaldehyde via the RuMP pathway of recombinant C. glutamicum Δald ΔadhE strains. Additionally, the labeling fractions of the M + 1 mass isotopomers of the measured intracellular metabolites are listed for C. glutamicum Δald ΔadhE Ptuf-Bm(mdh-act) Ptuf-Bs(hps-phi) (values in the upper row) and C. glutamicum Δald ΔadhE Ptuf-Bm(mdh3-act) Ptuf-Bs(hps-phi) (values in the lower row, bold). For each strain, two independent batch reactors (BR1 and BR2) with CGXII defined medium (55 mM glucose, 120 mM 13C-labeled methanol) were run. Quenching of metabolic activity as well as intracellular metabolic analysis were performed at the transition to the second growth phase, and raw mass spectrometry data were corrected for the contribution of all naturally abundant isotopes. Abbreviations: amino acids are presented according to their 3-letter standard abbreviations; MeOH, methanol; GLC, glucose; CHO, formaldehyde; G6P, glucose-6-phosphate; PGL, phosphogluconolactone; Ru5P, ribulose-5-phosphate; R5P, ribose-5-phosphate; X5P, xylulose-5-phosphate; S7P, sedoheptulose-7-phosphate; E4P, erythrosee-4-phosphate; H6P, hexulose-6-phosphate; F6P, fructose-6-phosphate; FBP, fructose-1,6-bisphosphate; GAP, glyceraldehyde-3-phosphate; DHAP, dihydroxyacetone phosphate; 23PG, 2-/3-phosphoglycerate; PEP, phosphoenolpyruvate; PYR, pyruvate; AcCoA, acetyl coenzyme A; AKG, α-ketoglutarate; SUC, succinate; MAL, malate; OAA, oxaloacetate; THF, tetrahydrofuran; PRPP, phosphoribosyl pyrophosphate; CHOR, chorismate.
